Organism: Homo sapiens
Source: HPA subcellular, main location

Members (2):
- BZW2, FLNA

Category: Actin filaments;Cytosol;Plasma membrane